Pathway: L-proline biosynthesis
Organism: Desulfosudis oleivorans (strain DSM 6200 / JCM 39069 / Hxd3) (Desulfococcus oleovorans)

Class: Amino-acid biosynthesis

Sub-pathway: L-glutamate 5-semialdehyde from L-glutamate
Step 2 of 2: Gamma-glutamyl phosphate reductase, gene proA (Dole_0090), UniProt A8ZRY3, EC 1.2.1.41
  L-glutamate 5-semialdehyde + phosphate + NADP(+) = L-glutamyl 5-phosphate + NADPH + H(+) [RHEA:19541]
  Location: Cytoplasm
  Function: Catalyzes the NADPH-dependent reduction of L-glutamate 5-phosphate into L-glutamate 5-semialdehyde and phosphate. The product spontaneously undergoes cyclization to form 1-pyrroline-5-carboxylate.
  Evidence for the pathway: by sequence model
